# NuRF chromatin remodeling complex
Organism: Homo sapiens
Complex Portal accession: CPX-688
Also called: SNF2L complex; nucleosome-remodeling factor; BPTF:RBBP4:RBBP7:SNF2L1 complex; BPTF:RBBP4:RBBP7:SNF2L complex; FAC1:RBBP4:RBBP7:SMARCA1 complex; FALZ:RBBP4:RBBP7:SMARCA1 complex; BPTF:RBAP48:RBBP7:SMARCA1 complex; BPTF:RBBP4:RBAP46:SMARCA1 complex

NuRF is an ATP-dependent chromatin-remodelling complex with intrinsic nucleosome dependent ATPase activity. Appears to promote ATP-dependent nucleosome sliding and transcription from chromatin templates. The BPTF subunit binds H3K4me3. The complex binds to the promoters of the Engrailed genes, EN1 and EN2 and it may be involved in brain development.

Properties: MW~1000 KDa. This is twice the predicted molecular weight if the complex contained one copy of each subunit.

Gene Ontology: histone reader activity (GO:0140566); ATPase complex (GO:1904949); ATPase activity (GO:0016887); ATP binding (GO:0005524); chromatin remodeling (GO:0006338); ATP-dependent chromatin remodeler activity (GO:0140658); brain development (GO:0007420); core promoter sequence-specific DNA binding (GO:0001046); NURF complex (GO:0016589); nucleus (GO:0005634); regulation of transcription, DNA-templated (GO:0006355)

Components:
1. SMARCA1 (SWI/SNF-related matrix-associated actin-dependent regulator of chromatin subfamily A member 1, UniProt P28370)
2. RBBP4 (Histone-binding protein RBBP4, UniProt Q09028)
3. BPTF (Nucleosome-remodeling factor subunit BPTF, UniProt Q12830)
4. RBBP7 (Histone-binding protein RBBP7, UniProt Q16576)

EC: 3.6.4
Evidence: physical interaction evidence used in manual assertion (ECO:0000353); intact:EBI-11795777
References: PMID 14609955